Organism: Homo sapiens

Regulation collected from pathway and interaction resources:
- Signalling regulators without a cited paper, each activates [this gene product]: GUCA1A [Wang]
- Binding partners, no direction known: FOXA2 [KEGG]; FOXO1 [KEGG]; FOXO3 [KEGG]; FOXO6 [KEGG]

Intercellular roles and location: intracellular, receptor, transmembrane, transmembrane predicted

Target: SLC25A22
Identifier: Q9H936
Protein name: Mitochondrial glutamate carrier 1